MNXR172813: prostaglandin-D synthase

Reaction: L-PGDS (MNXM1100157) + Amyloid-beta protein 25-35 (MNXM1100176) = Enzyme-ligand complex (MNXM162296)
Not balanced or not checked.
Compounds:
- L-PGDS (MNXM1100157; sabiorkM:31010)
- Amyloid-beta protein 25-35 (MNXM1100176; sabiorkM:31040)
- Enzyme-ligand complex (MNXM162296; sabiorkM:29030)
EC numbers: 5.3.99.2 (prostaglandin-D synthase)

The same reaction in each source database:
- SABIO-RK 15028: L-PGDS + Amyloid-beta protein 25-35 = Enzyme-ligand complex
